Analysis of p53-pathway in relation to miRNA expression and potential targets
Complex role of miR-130a-3p and miR-148a-3p balance on drug resistance and tumor biology in esophageal squamous cell carcinoma. A. K. Eichelmann, et al. Sci Rep. 2018;8:17553. PMC6277408, F4

Analysis of p53-pathway in relation to miRNA expression and potential targets. Effect of miRNA manipulation on potential targets for miR-130a-3p and miR-148a-3p and their effect in p53-dependent apoptosis pathway.

Possible Homo sapiens genes, matched automatically to the figure's text: BAX, CASP9, XIAP, CASP3
